Category: Hepatic Encephalopathy
Organism: Homo sapiens
Source: DisGeNet, disease

Members (13):
1. GABRA1, GABRB1, GABRG2, GC, GLUL, LTA, MAOA, MAOB, NOS1, OPRM1, PRKDC, TNF, TSPO